Inhibition, Deiodinase 3
Key event 1153, AOP-Wiki

Level of organisation: Molecular
Component: process catalytic activity (GO:0003824), object type III iodothyronine deiodinase (PR:000006482), action decreased
Downstream events: Increased, Triiodothyronine (T3) in tissues
Taxa (evidence): African clawed frog, fish (high), Amphibia (high), mammals (moderate)

Part of:
- Type III iodotyrosine deiodinase (DIO3) inhibition leading to altered amphibian metamorphosis (AOP 191, as molecular initiating event)

Taxonomic applicability:
Taxonomic: According to the evaluation of the empirical taxonomic domain of applicability (tDOA) of an adverse outcome pathway network for thyroid hormone system disruption (THSD) by Haigis et al., 2023, the level of confidence for a linkage between DIO3 inhibition and altered thyroid hormone (TH) levels was considered high for fish and amphibians (Darras, 2021, Darras and Van Herck, 2012, Fini et al., 2007, Heijlen et al., 2014, Houbrechts et al., 2016, Mayasich et al., 2021, Mol et al., 1998, Noyes et al., 2011, Sanders et al., 1999, Thompson and Cline, 2016) and moderate for mammals (Darras, 2021, Darras and Van Herck, 2012, Hernandez et al., 2006, Ng et al., 2009, Olker et al., 2019). This was supported by structural protein conservation analysis by Lalone et al., 2018 and Haigis et al., 2023. Structural protein conservation of mammalian, fish, amphibian, reptilian and avian DIO3 was found compared to the human (Homo sapiens) protein target using the U.S. Environmental Protection Agency’s Sequence Alignment to Predict Across Species Susceptibility (SeqAPASS v6.0; seqapass.epa.gov/seqapass/) tool, while acknowledging the potential existence of interspecies differences in conservation. No empirical evidence linking DIO3 inhibition to THSD was found for reptiles and birds. It should be mentioned that although the level of DIO3 conservation between chicken and the human reference was relatively high, SeqAPASS did not predict DIO3 conservation for birds in general.

References:
Darras, V. M. (2021). Deiodinases: How nonmammalian research helped shape our present view. Endocrinology 162.
Darras, V. M., and Van Herck, S. L. J. (2012). Iodothyronine deiodinase structure and function: From ascidians to humans. J. Endocrinol. 215, 189–206.
Fini, J. B., Le Mevel, S., Turque, N., Palmier, K., Zalko, D., Cravedi, J. P., and Demeneix, B. A. (2007). An in vivo multiwell-based fluorescent screen for monitoring vertebrate thyroid hormone disruption. Environ. Sci. Technol. 41, 5908–5914.
Haigis A-C., Vergauwen L., LaLone C.A., Villeneuve D.L., O'Brien J.M., Knapen D. (2023). Cross-species applicability of an adverse outcome pathway network for thyroid hormone system disruption. Toxicol Sci. 195, 1-27.
Heijlen, M., Houbrechts, A. M., Bagci, E., Van Herck, S. L. J., Kersseboom, S., Esguerra, C. V., Blust, R., Visser, T. J., Knapen, D., and Darras, V. M. (2014). Knockdown of type 3 iodothyronine deiodinase severely perturbs both embryonic and early larval development in zebrafish. Endocrinology 155, 1547–1559.
Hernandez, A., Martinez, M. E., Fiering, S., Galton, V. A., and St. Germain, D. (2006). Type 3 deiodinase is critical for the maturation and function of the thyroid axis. J. Clin. Invest. 116, 476–484.
Houbrechts, A. M., Vergauwen, L., Bagci, E., Van houcke, J., Heijlen, M., Kulemeka, B., Hyde, D. R., Knapen, D., and Darras, V. M. (2016). Deiodinase knockdown affects zebrafish eye development at the level of gene expression, morphology and function. Mol. Cell. Endocrinol. 424, 81–93.
Lalone, C. A., Villeneuve, D. L., Doering, J. A., Blackwell, B. R., Transue, T. R., Simmons, C. W., Swintek, J., Degitz, S. J., Williams, A. J., and Ankley, G. T. (2018). Evidence for cross species extrapolation of mammalian-based high-throughput screening assay results. Environ. Sci. Technol. 52, 13960–13971.
Mayasich, S. A., Korte, J. J., Denny, J. S., Hartig, P. C., Olker, J. H., DeGoey, P., O’Flanagan, J., Degitz, S. J., and Hornung, M. W. (2021). Xenopus laevis and human type 3 iodothyronine deiodinase enzyme cross-species sensitivity to inhibition by ToxCast chemicals. Toxicol. In Vitro 73, 105141.
Mol, K. A., Van Der Geyten, S., Burel, C., Kühn, E. R., Boujard, T., and Darras, V. M. (1998). Comparative study of iodothyronine outer ring and inner ring deiodinase activities in five teleostean fishes. Fish Physiol. Biochem. 18, 253–266.
Ng, L., Hernandez, A., He, W., Ren, T., Srinivas, M., Michelle, M., Galton, V. A., St Germain, D. L., and Forrest, D. (2009). A protective role for type 3 deiodinase, a thyroid hormone-inactivating enzyme, in cochlear development and auditory function. Endocrinology 150, 1952–1960.
Noyes, P. D., Hinton, D. E., and Stapleton, H. M. (2011). Accumulation and debromination of decabromodiphenyl ether (BDE-209) in juvenile fathead minnows (Pimephales promelas) induces thyroid disruption and liver alterations. Toxicol. Sci. 122, 265–274.
Olker, J. H., Korte, J. J., Denny, J. S., Hartig, P. C., Cardon, M. C., Knutsen, C. N., Kent, P. M., Christensen, J. P., Degitz, S. J., and Hornung, M. W. (2019). Screening the ToxCast phase 1, phase 2, and e1k chemical libraries for inhibitors of iodothyronine deiodinases. Toxicol. Sci. 168, 430–442.
Sanders, J. P., Van der Geyten, S., Kaptein, E., Darras, V. M., Kühn, E. R., Leonard, J. L., and Visser, T. J. (1999). Cloning and characterization of type III iodothyronine deiodinase from the fish Oreochromis niloticus. Endocrinology 140, 3666–3673.
Thompson, C. K., and Cline, H. T. (2016). Thyroid hormone acts locally to increase neurogenesis, neuronal differentiation, and dendritic arbor elaboration in the tadpole visual system. J. Neurosci. 36, 10356–10375.